# N-isopropylammelide isopropylaminohydrolase
KEGG ortholog K08710
Symbol: atzC
EC: 3.5.4.42

Reactions catalysed
- N-Isopropylammelide + H2O <=> Cyanuric acid + Isopropylamine (R05560)
- Ammelide + H2O <=> Cyanuric acid + Ammonia (R06967)

Pathways
- Atrazine degradation (map00791)
- Metabolic pathways (map01100)
- Microbial metabolism in diverse environments (map01120)

Functional classification
- Enzymes > 3. Hydrolases > 3.5  Acting on carbon-nitrogen bonds, other than peptide bonds > 3.5.4  In cyclic amidines > 3.5.4.42  N-isopropylammelide isopropylaminohydrolase

Cross-references
- GO: 0018764

References
- Sadowsky MJ et al. AtzC is a new member of the amidohydrolase protein superfamily and is homologous to other atrazine-metabolizing enzymes. J Bacteriol 180:152-8 (1998) PMID:9422605
